Pathway figure: Glutathione Pathway Genetic Polymorphisms and Lung Cancer Survival After Platinum-Based Chemotherapy
Paper: Glutathione Pathway Genetic Polymorphisms and Lung Cancer Survival After Platinum-Based Chemotherapy. Ann M. Moyer, et al. Cancer Epidemiol Biomarkers Prev. ;19(3):811-821. PMC2837367, Figure 1
Candidate Homo sapiens genes, from OCR of the figure and alias matching: ABCA3

Caption: The figure shows a schematic representation of the “glutathione pathway.” Glutathione (GSH) is synthesized from glutamate, cysteine, and glycine by γ-glutamylcysteine synthetase and glutathione synthetase. Glutathione redox state is regulated, in part, by glutathione peroxidases, forming oxidized glutathione (GSSG), and by a reaction catalyzed by glutathione reductase. Glutathione is conjugated to substrates both through the action of the glutathione S-transferases and through non-enzymatic reactions. Glutathione conjugates can be excreted from the cells by members of the ABCC transporter family.
